MNXR164990: reaction in the MetaNetX namespace

Reaction: ferroheme oP2 (MNXM819453) = ferroheme oP1 (MNXM819454) + H2O (WATER)
Mass and charge balanced.

The same reaction in each source database:
- MetaCyc RXN-20646: ferroheme oP2 => ferroheme oP1 + H2O
